Pathway: polypeptide chain elongation
Organism: Desulfosudis oleivorans (strain DSM 6200 / JCM 39069 / Hxd3) (Desulfococcus oleovorans)

Class: Protein biosynthesis

Member: Elongation factor P, gene efp (Dole_2358), UniProt A8ZVH5
  Location: Cytoplasm
  Function: Involved in peptide bond synthesis. Stimulates efficient translation and peptide-bond synthesis on native or reconstituted 70S ribosomes in vitro. Probably functions indirectly by altering the affinity of the ribosome for aminoacyl-tRNA, thus increasing their reactivity as acceptors for peptidyl transferase.
  Evidence for the pathway: by sequence model
